Ortholog: translocon-associated protein subunit gamma
KEGG ortholog K13251
Symbol: SSR3

Pathways:
* Protein processing in endoplasmic reticulum (map04141)

Genes in model organisms:
* Homo sapiens (human): SSR3
* Mus musculus (house mouse): Ssr3
* Drosophila melanogaster (fruit fly): CG5885
* Caenorhabditis elegans (nematode): trap-3
* Rattus norvegicus (rat): Ssr3
* Danio rerio (zebrafish): ssr3

References:
* Nagasawa K et al. Simultaneous induction of the four subunits of the TRAP complex by ER stress accelerates ER degradation. EMBO Rep 8:483-9 (2007) doi:10.1038/sj.embor.7400933
